Category: other amine derivatives 7tm a
Organism: Homo sapiens
Source: HPMR, functional category of intercellular communication
Parent category: receptor

Members (1):
1. GPR84